Arsenic Trioxide and Thalidomide on Angiogenesis and VEGF in Leukemia
Inhibitory Effects of Arsenic Trioxide and Thalidomide on Angiogenesis and Vascular Endothelial Growth Factor Expression in Leukemia Cells. Mahnaz Mohammadi Kian, et al. Asian Pac J Cancer Prev. 2018;19(4):1127-1134. PMC6031772, F1

Targeting of Signaling Pathways by ATO in AML Cells. ATO treatment of leukemic cells results in inhibition of the PI3K/Akt pathway; and pharmacologic targeting of this pathway enhances the antileukemic effects of ATO. The potential involvement of other MAPK pathways, such as the p38 MAPK and MEK/ERK pathways, which play important roles in the control of growth and survival of other types of leukemic cells. ATO could suppress angiogenesis factor indirectly by suppress PI3K/AKT pathway.

Automatic matches of the figure's words to Homo sapiens gene names (unchecked): MTOR, XIAP, PTEN
